# Kynurenine metabolism

Organism: Homo sapiens
Source: MitoCarta3.0 (Rath et al. 2021, PMID:33174596)

Members (3):
- GOT2 (glutamic-oxaloacetic transaminase 2): (inner membrane)
- KMO (kynurenine 3-monooxygenase): (outer membrane)
- KYAT3 (kynurenine aminotransferase 3): (matrix)

Parent terms: is a Amino acid metabolism
